Ortholog: lymphocyte antigen 75
KEGG ortholog K06559
Symbol: LY75, CD205

Functional classification
* KEGG Orthology (KO) > Brite Hierarchies > Protein families: signaling and cellular processes > Pattern recognition receptors
* KEGG Orthology (KO) > Brite Hierarchies > Protein families: signaling and cellular processes > CD molecules
* KEGG Orthology (KO) > Brite Hierarchies > Protein families: signaling and cellular processes > Lectins
* Pattern recognition receptors > Membrane-bound pattern recognition receptors > C-type lectin receptors
* CD molecules > Proteins
* Lectins > C-Type lectins > Others

Genes in model organisms
* Homo sapiens (human): LY75-CD302, LY75
* Mus musculus (house mouse): Ly75
* Rattus norvegicus (rat): Ly75
* Danio rerio (zebrafish): ly75

References
* Butler M et al. Altered expression and endocytic function of CD205 in human dendritic cells, and detection of a CD205-DCL-1 fusion protein upon dendritic cell maturation. Immunology 120:362-71 (2007) PMID:17163964
